Regulator: ERCC4 (ERCC excision repair 4, endonuclease catalytic subunit)
Species: Homo sapiens
Database: CollecTRI2
Regulator class: candidate transcription cofactor
Content: signed links from curated resources and from text mining of abstracts (ExTRI2); counts in brackets are statements of an increase or a decrease

Activated targets (3):
- ERBB2 (erb-b2 receptor tyrosine kinase 2): ExTRI2; PMID 34416547
- ERCC1 (ERCC excision repair 1, endonuclease non-catalytic subunit): ExTRI2; PMID 32344513, 33422766, 16338413
- FN1 (fibronectin 1): ExTRI2; PMID 22228707

Repressed targets (2):
- EGFR (epidermal growth factor receptor): ExTRI2 (0 up, 2 down); PMID 22573488
- TP53 (tumor protein p53): ExTRI2; PMID 36071684

Targets with no sign in the literature, given a positive sign by the database's default rules (2):
- KEAP1 (kelch like ECH associated protein 1): ExTRI2; PMID 34526504
- TERF2 (telomeric repeat binding factor 2): ExTRI2; PMID 18812185
